Target family: GEK subfamily
Class: enzyme

Members:
DM1 protein kinase: DMPK (DM1 protein kinase)
CDC42 binding protein kinase gamma: CDC42BPG (CDC42 binding protein kinase gamma)
CDC42 binding protein kinase alpha: CDC42BPA (CDC42 binding protein kinase alpha)
CDC42 binding protein kinase beta: CDC42BPB (CDC42 binding protein kinase beta)